Caption: Phytosterol Biosynthetic Pathway.Cycloartenol, the first polycyclic sterol intermediate, is converted into the dominant C5-sterols: cholesterol, campesterol, and sitosterol. The color code distinguishes the degree of C-24 alkylation (blue for the C1 addition and red for the C2 addition) on the black carbon skeleton of the sterol intermediates or products. For the names of the products and some intermediates, the color indicates whether the sterol has no addition (black), C1 addition (blue), or C2 addition (red) at C-24. The kinetically favored pathway for biosynthesis of cholesterol (black), campesterol (blue), and sitosterol (red) is also indicated with colored arrows. The enzymatic steps are numbered as follows: 1, S-adenosyl-l-methionine:C24(25) C-methyltransferase; 2, C-4 methyl oxidase/C-3 dehydrogenase/C-3 keto reductase; 3, cycloeucalenol-obtusifoliol isomerase; 4, C-14 demethylase; 5, C14 reductase; 6, C8-C7 isomerase; 7, S-adenosyl-l-methionine:C24(28) C-methyltransferase; 8, C-4 methyl oxidase/C-3 dehydrogenase/C-3 keto reductase; 9, C5 desaturase; 10, C7 reductase; and 11, C24(25) reductase.
Paper: STEROL METHYLTRANSFERASE 1 Controls the Level of Cholesterol in Plants. Andrew C. Diener, et al. Plant Cell. 2000 Jun;12(6):853-870. PMC149089, F1
Pathway figure: Phytosterol Biosynthetic Pathway.Cycloartenol, the first polycyclic sterol intermediate, is converted into the dominant C5-sterols: cholesterol, campesterol, and sitosterol
